Curated chemical-gene interactions, Comparative Toxicogenomics Database
Organism: Danio rerio

The compound results in increased expression of mRNA:
- bcl2a, ccl34a.4, cxcl18b, cxcl8a, il1b, nos2a, tnfa, ucp2 (PMID 20153439)
- casp9, nfe2l2a, tp53 (PMID 30553213)
- cyp19a1a, cyp19a1b, esr1 (PMID 19095286)
- vtg1, vtg2 (PMID 18499281)
- kdm5ba (PMID 31442592)

The compound results in decreased expression of mRNA:
- dnmt1, dnmt3ab, dnmt3ba, hdac1 (PMID 31442592)

Interactions in context:
- the compound inhibits the reaction [[6-fluorotestosterone co-treated with Norgestrel] binds to and results in increased activity of AR protein] (PMID 33049310)
- the compound binds to and results in increased activity of ESR2A protein (PMID 33049310)
- the compound binds to and results in increased activity of ESR2B protein (PMID 33049310)

Effects on cell and tissue processes:
- the compound results in increased carboxylic ester hydrolase activity, in Embryo, Nonmammalian (PMID 30553213)
- the compound results in increased locomotion involved in locomotory behavior, in Embryo, Nonmammalian (PMID 31442592)
- the compound affects reactive oxygen species metabolic process, in Embryo, Nonmammalian (PMID 30553213)
- [the compound affects reactive oxygen species metabolic process] which results in increased abundance of Reactive Oxygen Species, in Embryo, Nonmammalian (PMID 30553213)

Compound: Permethrin (MeSH D026023)
